MNXR109361: 2-aminobenzenesulfonate,NADH:oxygen oxidoreductase (2,3-hydroxylating, ammonia-forming)

Reaction: NADH (MNXM10) + 2 H(+) (MNXM1) + 2-aminobenzenesulfonate (MNXM3806) + O2 (MNXM735438) = 2,3-dihydroxybenzenesulfonate (MNXM2772) + NH4(+) (MNXM729302) + NAD(+) (MNXM8)
Mass and charge balanced.
Compounds:
- NADH (MNXM10; chebi:57945), C21H27N7O14P2, charge -2, SMILES NC(=O)C1=CN([C@@H]2O[C@H](COP(=O)([O-])OP(=O)([O-])OC[C@H]3O[C@@H](N4C=NC5=C4N=CN=C5N)[C@H](O)[C@@H]3O)[C@@H](O)[C@H]2O)C=CC1
- H(+) (MNXM1; mnx:PROTON), H, charge 1, SMILES [H+]
- 2-aminobenzenesulfonate (MNXM3806; chebi:15942), C6H6NO3S, charge -1, SMILES NC1=CC=CC=C1S(=O)(=O)[O-]
- O2 (MNXM735438; chebi:15379), O2, charge 0, SMILES O=O
- 2,3-dihydroxybenzenesulfonate (MNXM2772; chebi:33565), C6H5O5S, charge -1, SMILES O=S(=O)([O-])C1=C(O)C(O)=CC=C1
- NH4(+) (MNXM729302; chebi:28938), H4N, charge 1, SMILES [H][N+]([H])([H])[H]
- NAD(+) (MNXM8; chebi:57540), C21H26N7O14P2, charge -1, SMILES NC(=O)C1=CC=C[N+]([C@@H]2O[C@H](COP(=O)([O-])OP(=O)([O-])OC[C@H]3O[C@@H](N4C=NC5=C4N=CN=C5N)[C@H](O)[C@@H]3O)[C@@H](O)[C@H]2O)=C1
EC numbers: 1.14.12.14 (2-aminobenzenesulfonate 2,3-dioxygenase)

The same reaction in each source database:
- KEGG R05156 (2-aminobenzenesulfonate,NADH:oxygen oxidoreductase (2,3-hydroxylating, ammonia-forming)): 2-Aminobenzenesulfonate + Oxygen + NADH + H+ <=> 3-Sulfocatechol + Ammonia + NAD+
- MetaCyc 2ASDOSALCAL-RXN: orthanilate + NADH + dioxygen + 2 H+ => 3-sulfocatechol + ammonium + NAD+
- Rhea 23468: 2-aminobenzenesulfonate + NADH + O2 + 2 H(+) = 2,3-dihydroxybenzenesulfonate + NH4(+) + NAD(+)
- ModelSEED rxn03496 (2-aminobenzenesulfonate, NADH:oxygen oxidoreductase (2,3-hydroxylating, ammonia-forming); (2,3-hydroxylating, ammonia-forming); 2-aminobenzenesulfonate 2,3-dioxygenase; 2-aminobenzenesulfonate, NADH:oxygen oxidoreductase; 2-aminobenzenesulfonate,NADH:oxygen oxidoreductase (2,3-hydroxylating, ammonia-forming); 2-aminosulfobenzene 2,3-dioxygenase; R05156): NADH + O2 + 2 H+ + Orthanilic acid = NAD + NH3 + 3-Sulfocatechol
- ModelSEED rxn42467: NADH + O2 + 2 H+ + Orthanilic acid = NAD + 3-Sulfocatechol + NH4+
